Mir29a: innate immunity interactions
Curated in InnateDB. Organism: Mus musculus.

Ifng interacts with Mir29a (transcriptional regulation; Mir29a dna, Ifng rna). enzymatic study, epithelial cell, embryonic kidney cell line, PMID 21785411
Nfkb1 interacts with Mir29a (physical association; Mir29a dna). chromatin immunoprecipitation assay, T cell, PMID 21785411
Rel interacts with Mir29a (physical association; Mir29a dna). chromatin immunoprecipitation assay, T cell, PMID 21785411